Organism: Homo sapiens
Source: HGNC, mainclass

Members (23):
1. ATP6V0A1, ATP6V0A2, ATP6V0A4, ATP6V0B, ATP6V0C, ATP6V0D1, ATP6V0D2, ATP6V0E1, ATP6V0E2, ATP6V1A, ATP6V1B1, ATP6V1B2, ATP6V1C1, ATP6V1C2, ATP6V1D, ATP6V1E1, ATP6V1E2, ATP6V1F, ATP6V1G1, ATP6V1G2, ATP6V1G3, ATP6V1H, TCIRG1

Category: V-type ATPase subunits